MNXR197400: R09325

Reaction: 12-Deoxynogalonic acid (MNXM1372579) = 7,9,12-Decaketide intermediate 3 (MNXM8205)
Not balanced or not checked.
Compounds:
- 12-Deoxynogalonic acid (MNXM1372579; seedM:cpd19892), C20H14O7, charge -2, SMILES CC(=O)C=C([O-])C1=C(CC(=O)[O-])C=C2CC3=CC=CC(O)=C3C(=O)C2=C1O
- 7,9,12-Decaketide intermediate 3 (MNXM8205; chebi:81678), C20H19O8S*, charge 0, SMILES [*]SC(=O)CC(=O)CC(=O)CC1=CC=CC(O)=C1C(=O)CC(=O)CC(=O)CC(C)=O

The same reaction in each source database:
- ModelSEED rxn16166 (R09325): 7,9,12-Decaketide intermediate 3 = 12-Deoxynogalonic acid
